Organism: Methylobacterium sp. (strain 4-46)

Sub-pathway: lipid IV(A) from (3R)-3-hydroxytetradecanoyl-[acyl-carrier-protein] and UDP-N-acetyl-alpha-D-glucosamine
Step 6 of 6: Tetraacyldisaccharide 4'-kinase, gene lpxK (M446_6829), UniProt B0UJ62, EC 2.7.1.130
  a lipid A disaccharide + ATP = a lipid IVA + ADP + H(+) [RHEA:67840]
  Function: Transfers the gamma-phosphate of ATP to the 4'-position of a tetraacyldisaccharide 1-phosphate intermediate (termed DS-1-P) to form tetraacyldisaccharide 1,4'-bis-phosphate (lipid IVA).
  Evidence for the pathway: by sequence model

Pathway: lipid IV(A) biosynthesis (glycolipid biosynthesis) in Methylobacterium sp. (strain 4-46).
